Levodopa
Rattus norvegicus, Comparative Toxicogenomics Database, MeSH D007980

Levodopa results in increased expression of protein:
- Gap43, Rapgef3 (PMID 25044243)
- Cdk5 (PMID 20504213)
- Fos (PMID 11739600)
- Fosb (PMID 10600402)
- Gh1 (PMID 6122169)
- Slc11a2 (PMID 19240805)

Levodopa results in increased expression of mRNA:
- Fos, Fosb, Pdyn (PMID 11739600)
- Gad1, Gad2 (PMID 15837143)
- Jund (PMID 17055656)
- Mt3 (PMID 11065139)

Levodopa results in increased activity of protein:
- Bcl2, Casp12, Mapk1, Mapk3 (PMID 20670675)
- Casp3 (PMID 18387727)

Levodopa results in increased phosphorylation of protein:
- Creb1, Th (PMID 25044243)
- Ppp1r1b (PMID 17704844)

Levodopa results in decreased expression of mRNA:
- Gabra1, Gabrb2, Gabrg2 (PMID 15837143)

Levodopa results in decreased expression of protein:
- Gabra1 (PMID 15837143)
- Gsk3b (PMID 21683736)
- Hsf1 (PMID 18387727)

Levodopa results in decreased phosphorylation of protein:
- Akt1, Gsk3b (PMID 19786063)

Levodopa results in increased cleavage of protein:
- Casp3 (PMID 19786063)

Levodopa binds to protein:
- Comt (PMID 12584150)

Levodopa results in decreased cleavage of protein:
- Gast (PMID 10332097)

Levodopa affects the phosphorylation of protein:
- Gria1 (PMID 14637099)

Levodopa affects the expression of mRNA:
- Junb (PMID 9890435)

Levodopa results in increased expression of protein alternative form:
- Pdyn (PMID 21984936)

Levodopa results in decreased expression of protein alternative form:
- Slc11a2 (PMID 19240805)

Interactions in context:
- 8-(3-chlorostyryl)caffeine inhibits the reaction [[Oxidopamine co-treated with Levodopa] results in increased expression of ADORA2A protein] (PMID 21195062)
- [Oxidopamine co-treated with Levodopa] results in increased expression of ADORA2A mRNA (PMID 15065221)
- [Oxidopamine co-treated with Levodopa] results in increased expression of ADORA2A protein (PMID 21195062)
- [ICI 118551 binds to and results in decreased activity of ADRB2 protein] which affects the uptake of Levodopa (PMID 10894789)
- ICI 118551 inhibits the reaction [[Terbutaline binds to and results in increased activity of ADRB2 protein] which results in decreased uptake of Levodopa] (PMID 10894789)
- [Terbutaline binds to and results in increased activity of ADRB2 protein] which results in decreased uptake of Levodopa (PMID 10894789)
- Levodopa inhibits the reaction [Oxidopamine results in increased expression of ATXN2 mRNA] (PMID 25129099)
- Levodopa inhibits the reaction [Oxidopamine results in increased expression of ATXN3 mRNA] (PMID 25129099)
- CALB2 protein results in increased susceptibility to Levodopa (PMID 9225735)
- Levodopa inhibits the reaction [Oxidopamine results in increased expression of CASP1 mRNA] (PMID 25129099)
- EPO protein inhibits the reaction [Levodopa results in increased cleavage of and results in increased activity of CASP3 protein] (PMID 21683736)
- Levodopa inhibits the reaction [Malathion results in increased cleavage of CASP3 protein] (PMID 35274200)
- Levodopa inhibits the reaction [Oxidopamine results in increased expression of CASP3 mRNA] (PMID 25129099)
- Levodopa results in increased cleavage of and results in increased activity of CASP3 protein (PMID 21683736)
- Levodopa inhibits the reaction [Oxidopamine results in increased expression of CASP7 mRNA] (PMID 25129099)
- Levodopa inhibits the reaction [Malathion results in increased cleavage of CASP9 protein] (PMID 35274200)
- [Oxidopamine co-treated with Levodopa] results in increased expression of CDK5 protein (PMID 17188499)
- Roscovitine inhibits the reaction [Levodopa results in increased expression of CDK5 protein] (PMID 20504213)
- COMT protein results in increased methylation of Levodopa (PMID 11160877)
- Levodopa inhibits the reaction [Tetrachlorodibenzodioxin results in increased activity of CYP1A1 protein] (PMID 18493746)
- Levodopa inhibits the reaction [Tetrachlorodibenzodioxin results in increased activity of CYP1A2 protein] (PMID 18493746)
- Levodopa inhibits the reaction [Oxidopamine results in decreased expression of DDC protein] (PMID 20232137)
- [Oxidopamine co-treated with Levodopa] results in increased expression of DLG1 mRNA (PMID 15703272)
- [Oxidopamine co-treated with Levodopa] results in increased expression of DLG1 protein (PMID 15703272)
- [Oxidopamine co-treated with Levodopa] results in increased expression of DLG4 mRNA (PMID 15703272)
- [Oxidopamine co-treated with Levodopa] results in increased expression of DLG4 protein (PMID 15703272)
- [Levodopa co-treated with Oxidopamine] results in increased expression of DRD1 mRNA (PMID 19118628)
- Levodopa inhibits the reaction [Oxidopamine results in decreased expression of DRD1 protein] (PMID 16365282)
- [Levodopa co-treated with Oxidopamine] results in increased expression of DRD3 mRNA (PMID 17241287)
- [Levodopa co-treated with Oxidopamine] results in increased expression of DRD3 protein (PMID 19118628)
- Levodopa inhibits the reaction [Oxidopamine results in increased expression of EGLN1 mRNA] (PMID 25129099)
- eticlopride inhibits the reaction [[Reserpine co-treated with Levodopa] results in increased expression of EGR1 mRNA] (PMID 9890435)
- [Oxidopamine co-treated with Levodopa] results in increased expression of EGR1 mRNA (PMID 9890435)
- [Reserpine co-treated with Levodopa] results in increased expression of EGR1 mRNA (PMID 9890435)
- SCH 23390 inhibits the reaction [[Reserpine co-treated with Levodopa] results in increased expression of EGR1 mRNA] (PMID 9890435)
- 2-(4-morpholinyl)-8-phenyl-4H-1-benzopyran-4-one inhibits the reaction [EPO protein results in decreased susceptibility to Levodopa] (PMID 21683736)
- EPO protein inhibits the reaction [Levodopa results in decreased expression of GSK3B protein] (PMID 21683736)
- EPO protein inhibits the reaction [Levodopa results in decreased expression of HSF1 protein] (PMID 21683736)
- EPO protein results in decreased susceptibility to Levodopa (PMID 21683736)
- 8-Hydroxy-2-(di-n-propylamino)tetralin inhibits the reaction [Levodopa results in increased expression of FOS protein] (PMID 19115412)
- [Levodopa co-treated with Oxidopamine] results in increased expression of FOS protein (PMID 17329435)
- [Oxidopamine co-treated with Levodopa] results in increased expression of FOS mRNA (PMID 16706847)
- [Oxidopamine co-treated with Levodopa] results in increased expression of FOS protein (PMID 14526427, 16325000)
- 6-methyl-2-(phenylethynyl)pyridine inhibits the reaction [[Levodopa co-treated with Oxidopamine] results in increased expression of FOSB protein] (PMID 17933546)
- 6-methyl-2-(phenylethynyl)pyridine inhibits the reaction [Levodopa results in increased expression of FOSB protein] (PMID 17933546, 19636538)
- [Levodopa co-treated with Oxidopamine] results in increased expression of FOSB protein (PMID 17933546)
- Levodopa promotes the reaction [Oxidopamine results in increased expression of FOSB protein] (PMID 16095907)
- [Oxidopamine co-treated with Levodopa] results in increased expression of FOSB protein (PMID 15659429)
- [TH co-treated with GCH1] inhibits the reaction [[Oxidopamine co-treated with Levodopa] results in increased expression of FOSB protein] (PMID 15659429)
- 6-methyl-2-(phenylethynyl)pyridine inhibits the reaction [Levodopa promotes the reaction [Oxidopamine results in increased expression of GAD1 mRNA]] (PMID 19660528)
- Levodopa inhibits the reaction [Oxidopamine results in increased expression of GAD1 mRNA] (PMID 17241287)
- Levodopa promotes the reaction [Oxidopamine results in increased expression of GAD1 mRNA] (PMID 19660528)
- Levodopa promotes the reaction [Oxidopamine results in increased expression of GAD2 mRNA] (PMID 19660528)
- Reserpine inhibits the reaction [Levodopa results in decreased cleavage of GAST protein] (PMID 10332097)
- [TH co-treated with GCH1] inhibits the reaction [Levodopa promotes the reaction [Oxidopamine results in increased expression of PENK mRNA]] (PMID 15659429)
- [TH co-treated with GCH1] inhibits the reaction [[Oxidopamine co-treated with Levodopa] results in increased expression of PDYN mRNA] (PMID 15659429)
- istradefylline inhibits the reaction [Levodopa affects the phosphorylation of GRIA1 protein] (PMID 14637099)
- Levodopa inhibits the reaction [Oxidopamine results in decreased expression of GRIN1 protein alternative form] (PMID 16365282)
- Levodopa inhibits the reaction [Oxidopamine results in decreased expression of GRIN2B protein] (PMID 16365282)
- Dizocilpine Maleate inhibits the reaction [[Oxidopamine co-treated with Levodopa] results in increased expression of JUNB mRNA] (PMID 9890435)
- eticlopride affects the reaction [[Oxidopamine co-treated with Levodopa] results in increased expression of JUNB mRNA] (PMID 9890435)
- [Oxidopamine co-treated with Levodopa] results in increased expression of JUNB mRNA (PMID 9890435)
- Brefeldin A inhibits the reaction [Levodopa results in increased phosphorylation of MAPK1 protein] (PMID 25044243)
- Levodopa results in increased phosphorylation of and affects the localization of MAPK1 protein (PMID 25044243)
- N-(2-(4-bromocinnamylamino)ethyl)-5-isoquinolinesulfonamide affects the reaction [Levodopa results in increased phosphorylation of MAPK1 protein] (PMID 25044243)
- [Levodopa co-treated with Rotenone] results in decreased expression of MAPK14 mRNA (PMID 28238857)
- Brefeldin A inhibits the reaction [Levodopa results in increased phosphorylation of MAPK3 protein] (PMID 25044243)
- Levodopa results in increased phosphorylation of and affects the localization of MAPK3 protein (PMID 25044243)
- N-(2-(4-bromocinnamylamino)ethyl)-5-isoquinolinesulfonamide affects the reaction [Levodopa results in increased phosphorylation of MAPK3 protein] (PMID 25044243)
- [Levodopa co-treated with Rotenone] results in increased expression of MTOR protein (PMID 28238857)
- Levodopa inhibits the reaction [Rotenone results in decreased expression of NGF protein] (PMID 28238857)
- Levodopa inhibits the reaction [Oxidopamine results in decreased expression of NSF mRNA] (PMID 25129099)
- Levodopa inhibits the reaction [Oxidopamine results in decreased expression of OPA1 mRNA] (PMID 25129099)
- Levodopa inhibits the reaction [Oxidopamine results in increased expression of PARK7 mRNA] (PMID 25129099)
- [Levodopa co-treated with Rotenone] results in decreased expression of PDPK1 mRNA (PMID 28238857)
- [Levodopa co-treated with Rotenone] results in decreased expression of PDPK1 protein (PMID 28238857)
- 3-((2-methyl-1,3-thiazol-4-yl)ethynyl)pyridine inhibits the reaction [Levodopa results in increased expression of PDYN mRNA] (PMID 19357321)
- (3-ethyl-2-methyl-quinolin-6-yl)-(4-methoxycyclohexyl)methanone methanesulfonate inhibits the reaction [Levodopa results in increased expression of PDYN mRNA] (PMID 19357321)
- 6-methyl-2-(phenylethynyl)pyridine inhibits the reaction [[Oxidopamine co-treated with Levodopa] results in increased expression of PDYN mRNA] (PMID 19660528)
- 8-Hydroxy-2-(di-n-propylamino)tetralin inhibits the reaction [Levodopa results in increased expression of PDYN mRNA] (PMID 19115412)
- Corticosterone inhibits the reaction [[Oxidopamine co-treated with Levodopa] results in increased expression of PDYN mRNA] (PMID 18687386)
- IEM 1460 inhibits the reaction [[Oxidopamine co-treated with Levodopa] results in increased expression of PDYN mRNA] (PMID 20456008)
- [Levodopa co-treated with Oxidopamine] results in increased expression of PDYN mRNA (PMID 17219962, 17329435, 19118628)
- Levodopa inhibits the reaction [Oxidopamine results in decreased expression of PDYN mRNA] (PMID 17241287)
- [Oxidopamine co-treated with Levodopa] results in increased expression of PDYN mRNA (PMID 15659429, 18687386, 19660528)
- [Oxidopamine co-treated with Levodopa] results in increased expression of PDYN protein (PMID 7477882)
- [Levodopa co-treated with Rotenone] results in decreased expression of PEBP1 mRNA (PMID 28238857)
- Corticosterone inhibits the reaction [[Oxidopamine co-treated with Levodopa] results in increased expression of PENK mRNA] (PMID 18687386)
- IEM 1460 inhibits the reaction [Levodopa promotes the reaction [Oxidopamine results in increased expression of PENK mRNA]] (PMID 20456008)
- [Levodopa co-treated with Oxidopamine] results in increased expression of PENK mRNA (PMID 19118628)
- Levodopa promotes the reaction [Oxidopamine results in increased expression of PENK mRNA] (PMID 15659429, 17329435, 20456008)
- [Oxidopamine co-treated with Levodopa] results in increased expression of PENK mRNA (PMID 15065221, 18687386)
- S 33084 inhibits the reaction [[Levodopa co-treated with Oxidopamine] results in increased expression of PENK mRNA] (PMID 19118628)
- [Rotenone co-treated with Levodopa] results in decreased expression of PIK3R6 mRNA (PMID 28238857)
- Levodopa promotes the reaction [Oxidopamine results in increased expression of POMC protein] (PMID 16325000)
- Levodopa inhibits the reaction [Oxidopamine results in increased expression of PPID mRNA] (PMID 25129099)
- [Oxidopamine co-treated with Levodopa] affects the phosphorylation of PPP1R1B protein (PMID 17188499)
- Levodopa inhibits the reaction [Oxidopamine results in increased expression of PRKN mRNA] (PMID 25129099)
- [Levodopa co-treated with Oxidopamine] affects the expression of RASGRP1 mRNA (PMID 19171906)
- [Levodopa co-treated with Oxidopamine] affects the expression of RASGRP1 protein (PMID 19171906)
- [Levodopa co-treated with Oxidopamine] results in increased expression of SLC1A2 mRNA (PMID 17329435)
- [Oxidopamine co-treated with Levodopa] results in increased expression of SLC6A4 protein (PMID 20882603)
- [Levodopa co-treated with Carbidopa] inhibits the reaction [Reserpine results in increased expression of SNCA protein] (PMID 38229316)
- Levodopa inhibits the reaction [Malathion results in increased expression of SNCA mRNA] (PMID 35274200)
- Levodopa inhibits the reaction [Malathion results in increased expression of SNCA protein] (PMID 35274200)
- Levodopa inhibits the reaction [Oxidopamine results in increased expression of STUB1 mRNA] (PMID 25129099)
- [Rotenone co-treated with Levodopa] results in decreased expression of STX1A mRNA (PMID 28238857)
- [Levodopa co-treated with Rotenone] results in decreased expression of SYNJ1 mRNA (PMID 28238857)
- [3,4-dihydroxyphenylacetaldehyde results in decreased activity of TH protein] which results in decreased chemical synthesis of Levodopa (PMID 21514317)
- Drugs, Chinese Herbal inhibits the reaction [Levodopa promotes the reaction [Oxidopamine results in decreased expression of TH mRNA]] (PMID 12585172)
- [Levodopa co-treated with Rotenone] results in decreased expression of TH protein (PMID 28238857)
- Levodopa inhibits the reaction [Oxidopamine results in decreased expression of TH mRNA] (PMID 25129099)
- Levodopa promotes the reaction [Oxidopamine results in decreased expression of TH mRNA] (PMID 12585172)
- [Levodopa co-treated with Oxidopamine] results in increased expression of TRH mRNA (PMID 21085660)
- [Levodopa co-treated with Oxidopamine] results in increased expression of TRH protein (PMID 21085660)
- Levodopa inhibits the reaction [Oxidopamine results in increased expression of UCHL1 mRNA] (PMID 25129099)

Effects on cell and tissue processes:
- Levodopa results in increased apoptotic DNA fragmentation, in Adrenal Glands, Chromaffin Cells, Cells, Cultured (PMID 12478620)
- Ascorbic Acid inhibits the reaction [Levodopa results in increased apoptotic process], in Adrenal Glands, Chromaffin Cells, Cells, Cultured (PMID 12478620)
- fullerene C60 inhibits the reaction [Levodopa results in increased apoptotic process], in Adrenal Glands, Chromaffin Cells, Cells, Cultured (PMID 12478620)
- Levodopa promotes the reaction [Tetrahydropapaveroline results in increased apoptotic process], in PC12 Cells (PMID 14563489)
- Levodopa results in increased apoptotic process, in Adrenal Glands, Chromaffin Cells, Cells, Cultured (PMID 12478620)
- Levodopa results in increased apoptotic process, in PC12 Cells (PMID 14563489)
- Tetrahydropapaveroline promotes the reaction [Levodopa results in increased apoptotic process], in PC12 Cells (PMID 14563489)
- Calcium inhibits the reaction [Levodopa results in increased cell death], in Corpus Striatum, Neurons, Cells, Cultured (PMID 9383020)
- Colforsin inhibits the reaction [Levodopa results in increased cell death], in PC12 Cells (PMID 20670675)
- Colforsin promotes the reaction [Levodopa results in increased cell death], in PC12 Cells (PMID 20670675)
- Levodopa inhibits the reaction [Buthionine Sulfoximine results in increased cell death], in Mesencephalon, Neurons, Cells, Cultured (PMID 8376999)
- Levodopa results in increased cell death, in PC12 Cells (PMID 18387727, 20670675, 25044243)
- Levodopa results in increased cell death, in Corpus Striatum, Neurons, Cells, Cultured (PMID 9383020)
- Levodopa results in increased cell death, in Mesencephalon, Neurons, Cells, Cultured (PMID 8376999)
- Lithium Chloride inhibits the reaction [Levodopa results in increased cell death], in PC12 Cells (PMID 18387727)
- Magnesium inhibits the reaction [Levodopa results in increased cell death], in Corpus Striatum, Neurons, Cells, Cultured (PMID 9383020)
- Tetrodotoxin inhibits the reaction [Levodopa results in increased cell death], in Corpus Striatum, Neurons, Cells, Cultured (PMID 9383020)
- Levodopa results in increased cell differentiation, in PC12 Cells (PMID 25044243)
- Levodopa results in increased cell differentiation, in Mesencephalon, Cells, Cultured (PMID 25044243)
- Levodopa results in decreased cell population proliferation, in Brain, Neuroglia, Cell Line, Tumor (PMID 25818600)
- [Levodopa co-treated with Carbidopa] inhibits the reaction [Reserpine affects cognition] (PMID 38229316)
- [Levodopa co-treated with Carbidopa] inhibits the reaction [[Reserpine results in increased detection of oxidative stress] which results in decreased abundance of Glutathione], in Brain (PMID 38229316)
- [Levodopa co-treated with Carbidopa] inhibits the reaction [[Reserpine results in increased detection of oxidative stress] which results in increased abundance of Malondialdehyde], in Brain (PMID 38229316)
- Levodopa inhibits the reaction [Rotenone results in decreased dopamine biosynthetic process], in Corpus Striatum (PMID 28238857)
- Levodopa results in decreased dopamine biosynthetic process, in PC12 Cells (PMID 25044243)
- [Levodopa co-treated with Carbidopa] inhibits the reaction [Reserpine affects drinking behavior] (PMID 38229316)
- [Levodopa co-treated with Carbidopa] inhibits the reaction [Reserpine affects feeding behavior] (PMID 38229316)
- Levodopa inhibits the reaction [Rotenone results in decreased glutamate biosynthetic process], in Corpus Striatum (PMID 28238857)
- Levodopa results in increased MAPK cascade, in PC12 Cells (PMID 20670675)
- Levodopa results in increased membrane lipid catabolic process, in Mesencephalon, Neurons, Cells, Cultured (PMID 11080177)
- Riluzole inhibits the reaction [Levodopa results in increased membrane lipid catabolic process], in Mesencephalon, Neurons, Cells, Cultured (PMID 11080177)
- [Levodopa co-treated with Carbidopa] inhibits the reaction [Reserpine affects motor behavior] (PMID 38229316)
- Levodopa results in increased neuron projection, in PC12 Cells (PMID 25044243)
- [Atrazine results in decreased positive regulation of dopamine biosynthetic process] which results in decreased abundance of Levodopa, in Corpus Striatum (PMID 26331294)
- DBH protein affects the reaction [Levodopa results in decreased regulation of blood pressure], in Cardiovascular System (PMID 3676471)
- Levodopa results in decreased regulation of blood pressure, in Cardiovascular System (PMID 3676471)
- Carbidopa inhibits the reaction [Levodopa results in increased renal sodium excretion], in Urinary Tract (PMID 2116809)
- Levodopa results in increased renal sodium excretion, in Urinary Tract (PMID 2116809)
- SCH 23390 inhibits the reaction [Levodopa results in increased renal sodium excretion], in Urinary Tract (PMID 2116809)
- Levodopa promotes the reaction [Tetrahydropapaveroline results in increased response to oxidative stress], in PC12 Cells (PMID 14563489)
- [Levodopa promotes the reaction [Tetrahydropapaveroline results in increased response to oxidative stress]] which results in decreased abundance of Adenosine Triphosphate, in PC12 Cells (PMID 14563489)
- Levodopa results in increased response to oxidative stress, in Mesencephalon, Neurons, Cells, Cultured (PMID 11080177)
- Levodopa results in increased response to oxidative stress, in PC12 Cells (PMID 14563489, 17105929)
- [Levodopa results in increased response to oxidative stress] which results in decreased abundance of Adenosine Triphosphate, in PC12 Cells (PMID 14563489)
- Riluzole inhibits the reaction [Levodopa results in increased response to oxidative stress], in Mesencephalon, Neurons, Cells, Cultured (PMID 11080177)
- Tetrahydropapaveroline promotes the reaction [Levodopa results in increased response to oxidative stress], in PC12 Cells (PMID 14563489)
- [Tetrahydropapaveroline promotes the reaction [Levodopa results in increased response to oxidative stress]] which results in decreased abundance of Adenosine Triphosphate, in PC12 Cells (PMID 14563489)
